Intracellular demand in Escherichia coli str. K-12 substr. DH10B
Subsystem of iECDH10B_1368, a genome-scale metabolic model of Escherichia coli str. K-12 substr. DH10B. It holds 7 reactions.

Boundary reactions, cytosol, leaves the system: P-Cresol; 5'-deoxyribose; Aminoacetaldehyde; S-Adenosyl-4-methylthio-2-oxobutanoate; (2R,4S)-2-methyl-2,3,3,4-tetrahydroxytetrahydrofuran; Oxamate.
Boundary reactions, periplasm, leaves the system: 2 3 2'3' Tetrakis beta hydroxymyristoyl D glucosaminyl 1 6 beta D glucosamine 1 4' bisphosphate.